hsa-miR-1826
Homo sapiens, miRTarBase

Content: experimentally tested microRNA to target interactions; genes are those of the organism named

Repressed targets with strong evidence (3):
- CTNNB1 (catenin beta 1): Luciferase reporter assay, Western blot; PMID 22049531, 22180573
- MAP2K1 (mitogen-activated protein kinase kinase 1): Luciferase reporter assay, Western blot; PMID 22049531, 22180573
- VEGFC (vascular endothelial growth factor C): Luciferase reporter assay, Western blot; PMID 22049531
